Clobazam Predicted Metabolism Pathway new (PW176006)

Organism: Homo sapiens
Category: Metabolic

Description:
Metabolites of Clobazam are predicted with biotransformer.

Proteins:
Cytochrome P450 3A4 (CYP3A4, P08684)

Compounds and other labels in the diagram:
Clobazam; Liver

References:
PMID 35536252